Sulfolipid Biosynthesis in Synechocystis sp. PCC 6803
Subsystem of iSynCJ816, a genome-scale metabolic model of Synechocystis sp. PCC 6803. It holds 10 reactions and 2 genes.
The model file names no subsystems; reactions are grouped by the subsystem or pathway that their identifiers have in BiGG, VMH, KEGG or MetaCyc, so a group may be only a fragment of its pathway.

1. UDP-6-sulfo-6-deoxyglucose sulfohydrolase (SQD1), EC 3.13.1.1
   H+ + Sulfite + UDPglucose → H2O + UDP-6-sulfoquinovose  (cytosol)
   Genes: SGL_RS04850

2. Sulfoquinovosyltransferase  (n-C16 0) (SQD2_160)
   1,2-Diacyl-sn-glycerol (dihexadecanoyl, n-C16:0) + H2O + UDP-6-sulfoquinovose → H+ + Sulfoquinovosyldiacylglycerol (n-C16 0) + UDP C9H11N2O12P2  (cytosol)
   Genes: SGL_RS12975

3. Sulfoquinovosyltransferase  (n-C16 1) (SQD2_161)
   1,2-Diacyl-sn-glycerol (dihexadec-9-enoyl, n-C16:1) + H2O + UDP-6-sulfoquinovose → H+ + Sulfoquinovosyldiacylglycerol (n-C16 1) + UDP C9H11N2O12P2  (cytosol)
   Genes: SGL_RS12975

4. Sulfoquinovosyltransferase  (n-C18 0) (SQD2_180)
   1,2-Diacyl-sn-glycerol (dioctadecanoyl, n-C18:0) + H2O + UDP-6-sulfoquinovose → H+ + Sulfoquinovosyldiacylglycerol (n-C18 0) + UDP C9H11N2O12P2  (cytosol)
   Genes: SGL_RS12975

5. Sulfoquinovosyltransferase  (n-C18 1) (SQD2_181)
   1,2-Diacyl-sn-glycerol (dioctadec-11-enoyl, n-C18:1) + H2O + UDP-6-sulfoquinovose → H+ + Sulfoquinovosyldiacylglycerol (n-C18 1) + UDP C9H11N2O12P2  (cytosol)
   Genes: SGL_RS12975

6. Sulfoquinovosyltransferase  (n-C18 1) (SQD2_181_9)
   1,2-Diacyl-sn-glycerol (dioctadec-9-enoyl, n-C18 1) + H2O + UDP-6-sulfoquinovose → H+ + Sulfoquinovosyldiacylglycerol (n-C18 1) + UDP C9H11N2O12P2  (cytosol)
   Genes: SGL_RS12975

7. Sulfoquinovosyltransferase  (n-C18 2) (SQD2_182_9_12)
   1,2-Diacyl-sn-glycerol (dioctadec-9-12-dienoyl, n-C18 2) + H2O + UDP-6-sulfoquinovose → H+ + Sulfoquinovosyldiacylglycerol (n-C18 2) + UDP C9H11N2O12P2  (cytosol)
   Genes: SGL_RS12975

8. Sulfoquinovosyltransferase  (n-C18 3) (SQD2_183_6_9_12)
   1,2-Diacyl-sn-glycerol (dioctadec-6-9-12-trienoyl, n-C18 3) + H2O + UDP-6-sulfoquinovose → H+ + Sulfoquinovosyldiacylglycerol (n-C18 3) + UDP C9H11N2O12P2  (cytosol)
   Genes: SGL_RS12975

9. Sulfoquinovosyltransferase  (n-C18 3) (SQD2_183_9_12_15)
   1,2-Diacyl-sn-glycerol (dioctadec-9-12-15-trienoyl, n-C18 3) + H2O + UDP-6-sulfoquinovose → H+ + Sulfoquinovosyldiacylglycerol (n-C18 3) + UDP C9H11N2O12P2  (cytosol)
   Genes: SGL_RS12975

10. Sulfoquinovosyltransferase  (n-C18 4) (SQD2_184_6_9_12_15)
   1,2-Diacyl-sn-glycerol (dioctadec-6-9-12-15-tetraenoyl, n-C18 4) + H2O + UDP-6-sulfoquinovose → H+ + Sulfoquinovosyldiacylglycerol (n-C18 4) + UDP C9H11N2O12P2  (cytosol)
   Genes: SGL_RS12975